Target: SLC6A8
Organism: Homo sapiens
Identifier: P48029
Protein name: Sodium- and chloride-dependent creatine transporter 1

Regulation collected from pathway and interaction resources:
- JAK2 (Tyrosine-protein kinase JAK2) inhibits SLC6A8 [SIGNOR; PMID 22407360]
- Signalling regulators without a cited paper, each inhibits SLC6A8: PRKAB1 [Wang]
- hsa-miR-27a targets the mRNA of SLC6A8 [miRTarBase; PMID 26913609]

Intercellular roles and location: cell surface, cell surface ligand, ligand, plasma membrane, receptor, secreted, transmembrane, transporter